ModelSEED biochemistry: EC 2.3.1 (part 7 of 11)

1278 reactions.

rxn25892 | RXN-9852.x | Taurine + Chenodeoxycholoyl-CoA <=> CoA + H+ + Taurochenodeoxycholate | EC 2.3.1.65; dG'0 -5.8 +/- 0.6 kcal/mol (eQuilibrator); KEGG R08745; MetaCyc RXN-9852; Rhea 49784, 49785, 49786, 49787; also called 3alpha,7alpha-dihydroxy-5beta-cholanoyl-CoA:taurine N-choloyltransferase; 3alpha,7alpha-dihydroxy-5beta-cholanoyl-CoA:taurineN-choloyltransferase; chenodeoxycholoyl-CoA:taurine N-chenodeoxycholoyltransferase; obsolete duplicate of rxn14228
rxn00805 | Acetyl-CoA:L-leucine N-acetyltransferase | Acetyl-CoA + L-Leucine <=> CoA + H+ + N-Acetyl-L-leucine | EC 2.3.1.66; dG'0 -7.5 +/- 1.7 kcal/mol (dGPredictor); KEGG R01089; MetaCyc LEUCINE-N-ACETYLTRANSFERASE-RXN; Rhea 20089, 20090, 20091, 20092; also called leucine N-acetyltransferase; leucine acetyltransferase
rxn02462 | Acetyl-CoA:1-alkyl-sn-glycero-3-phosphocholine 2-O-acetyltransferase | Acetyl-CoA + 1-Alkyl-sn-glycero-3-phosphocholine <=> CoA + 2-Acetyl-1-alkyl-sn-glycero-3-phosphocholine | EC 2.3.1.67; KEGG R03437; Rhea 18461, 18462, 18463, 18464
rxn17479 | acyl-CoA:1-alkyl-sn-glycero-3-phosphocholine acyltransferase | Acetyl-CoA + 1-Alkyl-sn-glycero-3-phosphocholines <=> CoA + Alkyl-acetyl-glycero-phosphocholines | EC 2.3.1.67; MetaCyc 2.3.1.67-RXN; also called 1-alkyl-2-lyso-sn-glycero-3-phosphocholine acetyltransferase; 1-alkyl-2-lysolecithin acetyltransferase; 1-alkylglycerophosphocholine O-acetyltransferase; PAF acetyltransferase
rxn33108 | Acetyl-CoA:1-alkyl-sn-glycero-3-phosphocholine 2-O-acetyltransferase | Acetyl-CoA + 1-Alkyl-sn-glycero-3-phosphocholine <=> CoA + 2-Acetyl-1-alkyl-sn-glycero-3-phosphocholine | EC 2.3.1.67; KEGG R03437; Rhea 18461, 18462, 18463, 18464; obsolete duplicate of rxn02462
rxn05860 | acyl-CoA:L-glutamine N-acyltransferase | L-Glutamine + Acyl-CoA <=> CoA + H+ + N-Acyl-L-glutamine | EC 2.3.1.68; KEGG R00577
rxn19833 | glutamine N-acyltransferase | L-Glutamine + ACYL-COA <=> CoA + H+ + CPD-427 | EC 2.3.1.68; MetaCyc GLUTAMINE-N-ACYLTRANSFERASE-RXN; also called acyl-CoA:L-glutamine N-acyltransferase
rxn06296 | Acetyl-CoA:monoterpenol O-acetyltransferase | Acetyl-CoA + Monoterpenol <=> CoA + Monoterpenol acetate ester | EC 2.3.1.69; KEGG R03017
rxn12171 | Acetyl-CoA:monoterpenol O-acetyltransferase | Acetyl-CoA + L-Menthol <=> CoA + Menthyl acetate | EC 2.3.1.69; dG'0 1.7 +/- 0.6 kcal/mol (eQuilibrator); KEGG R08530
rxn12172 | Acetyl-CoA:monoterpenol O-acetyltransferase | Acetyl-CoA + (+)-Neomenthol <=> CoA + Neomenthyl acetate | EC 2.3.1.69; dG'0 1.7 +/- 0.6 kcal/mol (eQuilibrator); KEGG R08531
rxn12173 | Acetyl-CoA:monoterpenol O-acetyltransferase | Acetyl-CoA + d-Borneol <=> CoA + Bornyl acetate | EC 2.3.1.69; dG'0 1.7 +/- 0.6 kcal/mol (eQuilibrator); KEGG R08532
rxn20206 | acetyl-CoA:monoterpenol O-acetyltransferase | Acetyl-CoA + Monoterpenols <=> CoA + Monoterpenol-Acetate-Esters | EC 2.3.1.69; MetaCyc MONOTERPENOL-O-ACETYLTRANSFERASE-RXN; also called menthol transacetylase; monoterpenol O-acetyltransferase; not balanced as written (CPDFORMERROR)
rxn06042 | Arachidonyl-CoA:CDPacylglycerol O-arachidonyltransferase | Arachidonyl-CoA + CDP-acylglycerol <=> CoA + CDP-diacylglycerol | EC 2.3.1.70; KEGG R01798; not balanced as written (MI:C:-19/H:-31/R:1)
rxn01773 | Benzoyl-CoA:glycine N-benzoyltransferase | Glycine + Benzoyl-CoA <=> CoA + H+ + Hippurate | EC 2.3.1.71; dG'0 -5.8 +/- 0.7 kcal/mol (eQuilibrator); KEGG R02452; MetaCyc GLYCINE-N-BENZOYLTRANSFERASE-RXN; Rhea 18493, 18494, 18495, 18496; also called benzoyl CoA-amino acid N-acyltransferase; benzoyl-CoA:glycine N-acyltransferase; glycine N-benzoyltransferase
rxn03009 | Indole-3-acetyl-beta-1-D-glucoside:myo-inositol indoleacetyltransferase | L-Inositol + Indole-3-acetyl-beta-1-D-glucoside <=> D-Glucose + Indole-3-acetyl-myo-inositol | EC 2.3.1.72; KEGG R04333; also called Indole-3-acetyl-beta-1-D-glucoside:myo-inositol; indoleacetyltransferase
rxn15456 | Indole-3-acetyl-beta-1-D-glucoside:myo-inositol indoleacetyltransferase | L-Inositol + Indole-3-acetyl-beta-1-D-glucose <=> beta-D-Glucose + Indole-3-acetyl-myo-inositol | EC 2.3.1.72; dG'0 -0.2 +/- 0.1 kcal/mol (eQuilibrator); KEGG R04333; MetaCyc 2.3.1.72-RXN; also called 1-O-(indol-3-yl)acetyl-beta-D-glucose:myo-inositol (indol-3-yl)acetyltransferase; 1-O-(indol-3-ylacetyl)-beta-D-glucose:myo-inositol indole-3-ylacetyltransferase; indoleacetylglucose-inositol O-acyltransferase
rxn15457 | Indole-3-acetyl-beta-1-D-glucoside:myo-inositol indoleacetyltransferase | L-Inositol + Indole-3-acetyl-beta-1-D-glucose <=> Indole-3-acetyl-myo-inositol + alpha-D-Glucose | EC 2.3.1.72; dG'0 -0.2 +/- 0.1 kcal/mol (eQuilibrator); KEGG R04333
rxn39456 | Indole-3-acetyl-beta-1-D-glucoside:myo-inositol indoleacetyltransferase | L-Inositol + Indole-3-acetyl-beta-1-D-glucose <=> D-Glucose + Indole-3-acetyl-myo-inositol | EC 2.3.1.72; dG'0 -0.3 +/- 0.4 kcal/mol (eQuilibrator); KEGG R04333; MetaCyc 2.3.1.72-RXN; Rhea 21180, 21181, 21182, 21183
rxn06221 | 1,2-Diacyl-sn-glycerol:sterol O-acyltransferase | Cholesterol + 1,2-Diacyl-sn-glycerol <=> Glyceride + Cholesterol ester | EC 2.3.1.73; KEGG R02692
rxn06222 | 1,2-Diacyl-sn-glycerol:sterol O-acyltransferase | Sterol + 1,2-Diacyl-sn-glycerol <=> Glyceride + Steryl ester | EC 2.3.1.73; KEGG R02693
rxn15353 | 1,2-Diacyl-sn-glycerol:sterol O-acyltransferase | 3beta-Hydroxysterol + 1,2-Diacyl-sn-glycerol <=> Glyceride + Steryl ester | EC 2.3.1.73; KEGG R02693
rxn17480 | diacylglycerol-sterol O-acyltransferase | 1,2-Diacyl-sn-glycerol + Sterols <=> CPD-504 + Steryl-Esters | EC 2.3.1.73; MetaCyc 2.3.1.73-RXN; also called 1,2-diacyl-sn-glycerol:sterol O-acyltransferase; 1,2-diacyl-sn-glycerol:sterol acyl transferase
rxn42604 | unnamed reaction | 1,2-Diacyl-sn-glycerol + Sterols <=> Steryl-Esters + 1-Acyl-sn-glycerols | EC 2.3.1.73; MetaCyc 2.3.1.73-RXN
rxn01179 | Malonyl-CoA:4-Coumaroyl-CoA malonyltransferase(cyclizing) | 3 H+ + 3 Malonyl-CoA + 4-Coumaroyl-CoA => 4 CoA + 3 CO2 + Isosalipurpol | EC 2.3.1.74; KEGG R01613; MetaCyc NARINGENIN-CHALCONE-SYNTHASE-RXN; also called 6'-deoxychalcone synthase; CHS; DOCS; chalcone synthase
rxn07778 | malonyl-CoA:caffeoyl-CoA malonyltransferase (cyclizing) | 3 H+ + 3 Malonyl-CoA + Caffeoyl-CoA => 4 CoA + 3 CO2 + Eriodictyol chalcone | EC 2.3.1.74; KEGG R07988
rxn07779 | malonyl-CoA:feruloyl-CoA malonyltransferase (cyclizing) | 3 H+ + 3 Malonyl-CoA + Feruloyl-CoA => 4 CoA + 3 CO2 + Homoeriodictyol chalcone | EC 2.3.1.74; KEGG R07989
rxn06070 | Acyl-CoA:long-chain-alcohol O-acyltransferase | Acyl-CoA + Long-chain alcohol <=> CoA + Long-chain ester | EC 2.3.1.75; KEGG R01999
rxn17481 | long-chain-alcohol O-fatty-acyltransferase | Fatty-Acyl-CoA + Long-chain-alcohols <=> CoA + Long-Chain-Esters | EC 2.3.1.75; MetaCyc 2.3.1.75-RXN; also called acyl-CoA:long-chain-alcohol O-acyltransferase; wax synthase; wax-ester synthase; not balanced as written (MI:C:-12/H:-24)
rxn23066 | ethanol-long-chain acyl CoA acyltransferase | Ethanol + Fatty-Acyl-CoA <=> CoA + Fatty-acid-ethyl-esters | EC 2.3.1.75; MetaCyc RXN-12639
rxn25516 | 1-dodecanol-O-arachinoyltransferase | Icosanoyl-CoA + 1-Dodecanol <=> CoA + arachidoyl dodecanoate | EC 2.3.1.75; dG'0 -1.3 +/- 0.6 kcal/mol (eQuilibrator); MetaCyc RXN-9356
rxn27027 | RXNQT-4193.c | Fatty-Acyl-CoA + Very-Long-Chain-Alcohols <=> CoA + Wax-Esters | EC 2.3.1.75; MetaCyc RXNQT-4193; not balanced as written (MI:C:2/H:4)
rxn27028 | RXNQT-4193.r | Fatty-Acyl-CoA + Very-Long-Chain-Alcohols <=> CoA + Wax-Esters | EC 2.3.1.75; MetaCyc RXNQT-4193; not balanced as written (MI:C:2/H:4); obsolete duplicate of rxn27027
rxn27508 | long-chain-alcohol O-fatty-acyltransferase | ACYL-COA + a-long-chain-alcohol <=> CoA + Long-Chain-Esters | EC 2.3.1.75; also called Wax synthase; not balanced as written (CPDFORMERROR)
rxn37720 | ethanol-long-chain acyl CoA acyltransferase | Ethanol + Fatty-Acyl-CoA <=> CoA + Fatty-acid-ethyl-esters | EC 2.3.1.75; MetaCyc RXN-12639; obsolete duplicate of rxn23066
rxn37799 | 1-dodecanol-O-arachinoyltransferase | Icosanoyl-CoA + 1-Dodecanol <=> CoA + arachidoyl dodecanoate | EC 2.3.1.75; dG'0 -1.3 +/- 0.6 kcal/mol (eQuilibrator); MetaCyc RXN-9356; obsolete duplicate of rxn25516
rxn41957 | unnamed reaction | Very-Long-Chain-Alcohols + Long-Chain-Acyl-CoAs <=> CoA + VLC-alcohol-LC-acyl-ester | EC 2.3.1.75; MetaCyc RXNQT-4193
rxn01701 | Palmitoyl-CoA:retinol O-acyltransferase | Palmitoyl-CoA + Retinol => CoA + Retinol palmitate | EC 2.3.1.76; KEGG R02367; MetaCyc RXN-12547; Rhea 38175, 38176, 38177, 38178
rxn06160 | Acyl-CoA:retinol O-acyltransferase | Retinol + Acyl-CoA <=> CoA + Retinyl ester | EC 2.3.1.76; KEGG R02366
rxn11892 | Palmitoyl-CoA:retinol O-acyltransferase | Palmitoyl-CoA + 11-cis-Retinol <=> CoA + 11-cis-Retinyl palmitate | EC 2.3.1.76; dG'0 -0.7 +/- 0.6 kcal/mol (eQuilibrator); KEGG R08381; Rhea 55324, 55325, 55326, 55327
rxn20775 | retinol O-fatty-acyltransferase | Retinol + ACYL-COA <=> CoA + All-trans-Retinyl-Esters | EC 2.3.1.76; MetaCyc RETINOL-O-FATTY-ACYLTRANSFERASE-RXN; also called acyl-CoA:retinol O-acyltransferase; retinol acyltransferase; retinol fatty-acyltransferase
rxn06569 | Triacylglycerol:3beta-hydroxysterol O-acyltransferase | 3beta-Hydroxysterol + Triglyceride <=> 3beta-Hydroxysterol ester + 1,2-Diacyl-sn-glycerol | EC 2.3.1.77; KEGG R04055
rxn17482 | triacylglycerol-sterol O-acyltransferase | 3-Beta-Hydroxysterols + Triacylglycerols <=> 1,2-Diacyl-sn-glycerol + 3-Beta-Hydroxysterol-Esters | EC 2.3.1.77; MetaCyc 2.3.1.77-RXN; also called triacylglycerol:3beta-hydroxysterol O-acyltransferase; triacylglycerol:sterol acyltransferase
rxn06699 | Acetyl-CoA:heparan-alpha-D-glucosaminide N-acetyltransferase | Acetyl-CoA + Heparan sulfate alpha-D-glucosaminide <=> CoA + H+ + Heparan sulfate N-acetyl-alpha-D-glucosaminide | EC 2.3.1.78; KEGG R04466
rxn07090 | acetyl-CoA:heparan-alpha-D-glucosaminide N-acetyltransferase | CoA => Acetyl-CoA | EC 2.3.1.78, 2.3.1.79; dG'0 -16.8 +/- 1.6 kcal/mol (dGPredictor); not balanced as written (MI:C:-2/H:-2/O:-1)
rxn17483 | acetyl-CoA:heparan-alpha-D-glucosaminide N-acetyltransferase | Acetyl-CoA + Heparan-sulfate-D-glucosaminides <=> CoA + H+ + Heparan-NAc-glucosaminide | EC 2.3.1.78; MetaCyc 2.3.1.78-RXN; also called acetyl-CoA:alpha-glucosaminide N-acetyltransferase; heparan-alpha-glucosaminide N-acetyltransferase
rxn31535 | R_acetyl_CoA_heparan_alpha_D_glucosaminide_N_acetyltransferase | Acetyl-CoA + (GlcA)2(GlcN)1(GlcNAc)1(S)2 <=> CoA + (GlcA)2(GlcNAc)2(S)2 | EC 2.3.1.78; KEGG R07815; also called acetyl-CoA:heparan-alpha-D-glucosaminide N-acetyltransferase; not balanced as written (CPDFORMERROR)
rxn31727 | acetyl-CoA:heparan-alpha-D-glucosaminide N-acetyltransferase | Acetyl-CoA + (GlcA)2(GlcN)1(GlcNAc)1(S)2 <=> CoA + (GlcA)2(GlcNAc)2(S)2 | EC 2.3.1.78; KEGG R07815; also called R_acetyl_CoA_heparan_alpha_D_glucosaminide_N_acetyltransferase; not balanced as written (CPDFORMERROR); obsolete duplicate of rxn31535
rxn01133 | Acetyl-CoA:maltose O-acetyltransferase | Acetyl-CoA + Maltose <=> CoA + Acetyl-maltose | EC 2.3.1.79; KEGG R01556, R06251; MetaCyc MALTACETYLTRAN-RXN; BiGG MALTAT, MALTATr; also called MAT; maltose O-acetyltransferase; maltose transacetylase
rxn08607 | D-glucose O-acetyltransferase | Acetyl-CoA + D-Glucose <=> CoA + 6-Acetyl-D-glucose | EC 2.3.1.79; dG'0 0.3 +/- 0.6 kcal/mol (eQuilibrator); BiGG GLCATr
rxn15223 | Acetyl-CoA:maltose O-acetyltransferase | Acetyl-CoA + alpha-Maltose <=> CoA + Acetyl-maltose | EC 2.3.1.79; dG'0 0.1 +/- 0.6 kcal/mol (eQuilibrator); KEGG R01556
rxn15224 | Acetyl-CoA:maltose O-acetyltransferase | Acetyl-CoA + Maltose <=> CoA + Acetyl-maltose | EC 2.3.1.79; KEGG R01556, R06251; MetaCyc MALTACETYLTRAN-RXN; BiGG MALTAT, MALTATr; also called MAT; maltose O-acetyltransferase; maltose transacetylase; obsolete duplicate of rxn01133
rxn06626 | Acetyl-CoA:S-substituted L-cysteine N-acetyltransferase | Acetyl-CoA + R-S-Alanine <=> CoA + H+ + Mercapturic acid | EC 2.3.1.80; KEGG R04950
rxn06824 | Acetyl-CoA:S-substituted L-cysteine N-acetyltransferase | Acetyl-CoA + R-S-Alanine <=> CoA + H+ + Mercapturonate | EC 2.3.1.80
rxn17484 | cysteine-S-conjugate N-acetyltransferase | Acetyl-CoA + S-Substituted-L-Cysteines <=> CoA + H+ + S-Substituted-N-Acetyl-L-Cysteines | EC 2.3.1.80; MetaCyc 2.3.1.80-RXN; also called acetyl-CoA:S-substituted L-cysteine N-acetyltransferase
rxn17485 | cysteine-S-conjugate N-acetyltransferase | Acetyl-CoA + S-Substituted-L-Cysteines <=> CoA + H+ + S-Substituted-N-Acetyl-L-Cysteines | EC 2.3.1.80; MetaCyc 2.3.1.80-RXN; also called acetyl-CoA:S-substituted L-cysteine N-acetyltransferase; obsolete duplicate of rxn17484
rxn42224 | unnamed reaction | Acetyl-CoA + 4-hydroxy-2-nonenal-[L-Cys] conjugate <=> CoA + H+ + 2-acetamido-3-[(4-hydroxy-1-oxononan-3-yl)sulfanyl]propanoate | EC 2.3.1.80; dG'0 -4.3 +/- 0.6 kcal/mol (eQuilibrator); MetaCyc RXN-13678
rxn06660 | Acetyl-CoA:2-deoxystreptamine-antibiotic N3'-acetyltransferase | Acetyl-CoA + 2-Deoxystreptamine antibiotic <=> CoA + H+ + N3'-Acetyl-2-deoxystreptamine antibiotic | EC 2.3.1.81; KEGG R04348
rxn19163 | 3'-aminoglycoside acetyltransferase | Acetyl-CoA + Deoxystreptamine-Antib <=> CoA + H+ + N3-Acetal-deoxystreptamine-antib | EC 2.3.1.81; MetaCyc AMINOGLYCOSIDE-N3-ACETYLTRANSFERASE-RXN; also called 3-N-aminoglycoside acetyltransferase; acetyl-CoA:2-deoxystreptamine-antibiotic N3'-acetyltransferase; aminoglycoside N3'-acetyltransferase
rxn01379 | Acetyl-CoA:kanamycin-B N6'-acetyltransferase | Acetyl-CoA + Bekanamycin <=> CoA + H+ + N6'-Acetylkanamycin-B | EC 2.3.1.82; dG'0 -2.4 +/- 0.6 kcal/mol (eQuilibrator); KEGG R01889; MetaCyc AMINOGLYCOSIDE-N6-ACETYLTRANSFERASE-RXN; Rhea 16449, 16450, 16451, 16452; also called aminoglycoside 6'-N-acetyltransferase; aminoglycoside N6'-acetyltransferase; aminoglycoside-6'-acetyltransferase; aminoglycoside-6-N-acetyltransferase
rxn06623 | 3-sn-Phosphatidylcholine:dolichol O-acyltransferase | Lecithin + Dolichol <=> 2-Lysolecithin + Acyldolichol | EC 2.3.1.83; KEGG R04227; not balanced as written (MI:C:-55/H:-88)
rxn17486 | phosphatidylcholine-dolichol O-acyltransferase | Lecithin + DOLICHOL <=> 2-Lysophosphatidylcholines + ACYLDOLICHOL | EC 2.3.1.83; MetaCyc 2.3.1.83-RXN; also called 3-sn-phosphatidylcholine:dolichol O-acyltransferase
rxn45280 | unnamed reaction | Lecithin + DOLICHOL <=> 2-Lysophosphatidylcholines | EC 2.3.1.83; MetaCyc 2.3.1.83-RXN; not balanced as written (MI:C:-81/H:-131/O:-2/R:-1)
rxn05875 | Acetyl-CoA:alcohol O-acetyltransferase | Acetyl-CoA + Alcohol <=> CoA + Acetic ester | EC 2.3.1.84; KEGG R00627; Rhea 17229, 17230, 17231, 17232
rxn19097 | acetyl-CoA:alcohol O-acetyltransferase | Acetyl-CoA + Alcohols <=> CoA + Acetic-Esters | EC 2.3.1.84; MetaCyc ALCOHOL-O-ACETYLTRANSFERASE-RXN; also called alcohol O-acetyltransferase; alcohol acetyltransferase
rxn22822 | RXN-12362.c | Acetyl-CoA + n-Butanol <=> CoA + Butyl acetate | EC 2.3.1.84; MetaCyc RXN-12362; Rhea 64632, 64633, 64634, 64635
rxn42200 | unnamed reaction | Benzoyl-CoA + n-Butanol <=> CoA + butyl benzoate | EC 2.3.1.84; MetaCyc RXN-18667; Rhea 64636, 64637, 64638, 64639
rxn03515 | acyl-CoA:malonyl-CoA C-acyltransferase(decarboxylating, oxoacyl- and | 2 NADPH + Acetyl-CoA + 2 H+ + Malonyl-CoA <=> 2 NADP + 2 CoA + CO2 + Higher fatty acid | EC 2.3.1.85; also called enoyl-reducing and thioester-hydrolysing); not balanced as written (MI:C:-1/H:-2/R:1|CI:1)
rxn05330 | (3R)-3-Hydroxybutanoyl-[acyl-carrier-protein] hydro-lyase | D-3-Hydroxyhexanoyl-[acp] <=> H2O + (2E)-Hexenoyl-[acp] | EC 2.3.1.85, 2.3.1.86, 4.2.1.58, 4.2.1.59; KEGG R04954; MetaCyc RXN-9520; BiGG 3HAD60, HHYHL2; also called 3-hydroxyacyl-[acyl-carrier-protein] dehydratase (n-C6:0); 3-hydroxyhexanoyl-[acyl-carrier protein] dehydratase; 3hydroxyacyl-acp dehydratase (c6:0); fatty-acid synthase; not balanced as written (CK|CI:1)
rxn05331 | (3R)-3-Hydroxybutanoyl-[acyl-carrier-protein] hydro-lyase | D-3-Hydroxydodecanoyl-[acp] <=> H2O + (2E)-Dodecenoyl-[acp] | EC 2.3.1.85, 2.3.1.86, 4.2.1.58, 4.2.1.59, 4.2.1.60, 4.2.1.61; KEGG R04965; MetaCyc RXN-9533; BiGG 3HAD120, HDDHL5; also called 3-hydroxyacyl-[acyl-carrier-protein] dehydratase (n-C12:0); 3-hydroxydodecanoyl-[acyl-carrier protein] dehydratase; 3hydroxyacyl-acp dehydratase (c12:0); fatty-acid synthase
rxn05332 | (3R)-3-Hydroxypalmitoyl-[acyl-carrier-protein] hydro-lyase | 2 H+ + R-3-hydroxypalmitoyl-acyl-carrierprotein- <=> H2O + (2E)-Hexadecenoyl-[acp] | EC 2.3.1.85, 2.3.1.86, 4.2.1.61; KEGG R04544; BiGG 3HAD160; also called 3-hydroxyacyl-[acyl-carrier-protein] dehydratase (n-C16:0); 3hydroxyacyl-acp dehydratase (c16:0); fatty-acid synthase; not balanced as written (CI:-2)
rxn05333 | (3R)-3-Hydroxybutanoyl-[acyl-carrier-protein] hydro-lyase | (R)-3-Hydroxydecanoyl-[acyl-carrier protein] <=> H2O + H+ + (2E)-Decenoyl-[acp] | EC 2.3.1.85, 2.3.1.86, 4.2.1.58, 4.2.1.60, 4.2.1.61; KEGG R04535; BiGG 3HAD100, HDEHL4; also called 3-hydroxyacyl-[acyl-carrier-protein] dehydratase (n-C10:0); 3hydroxyacyl-acp dehydratase (c10:0); fatty-acid synthase; not balanced as written (CI:1)
rxn05334 | (3R)-3-Hydroxybutanoyl-[acyl-carrier-protein] hydro-lyase | (R)-3-Hydroxyoctanoyl-[acyl-carrier protein] <=> H2O + (2E)-Octenoyl-[acp] | EC 2.3.1.85, 2.3.1.86, 4.2.1.58, 4.2.1.59, 4.2.1.61; KEGG R04537; BiGG 3HAD80, HOCHL3; also called (3R)-3-Hydroxyoctanoyl-[acyl-carrier-protein] hydro-lyase; 3-hydroxyacyl-[acyl-carrier-protein] dehydratase (n-C8:0); 3hydroxyacyl-acp dehydratase (c8:0); fatty-acid synthase
rxn05335 | (3R)-3-Hydroxypalmitoyl-[acyl-carrier-protein] hydro-lyase | HMA <=> H2O + (2E)-Tetradecenoyl-[acp] | EC 2.3.1.85, 2.3.1.86, 4.2.1.59, 4.2.1.61; KEGG R04568; MetaCyc RXN-9537; BiGG 3HAD140; also called (3R)-hydroxymyristoyl-ACP dehydratase; 3-hydroxyacyl-[acyl-carrier-protein] dehydratase (n-C14:0); 3-hydroxymyristoyl-[acyl-carrier protein] dehydratase; fatty-acid synthase; not balanced as written (CK|CI:-1)
rxn06033 | Oleoyl-[acyl-carrier protein] hydrolase | H2O + hexadecanoyl-acp <=> Palmitate + ACP | EC 2.3.1.85, 3.1.2.14; KEGG R01706; BiGG FAS1_7_f; Rhea 41932, 41933, 41934, 41935; also called Acyl-[acyl-carrier-protein] hydrolase; Oleoyl-[acyl-carrier-protein] hydrolase; acyl-acp hydrolase (c16:0); hexadecanoyl-[acyl-carrier protein] hydrolase; not balanced as written (CI:-1)
rxn06876 | acyl-CoA:malonyl-CoA C-acyltransferase(decarboxylating, oxoacyl- and | NADPH [inside] + Acetyl-CoA [outside] + H+ [inside] + Malonyl-CoA [inside] <=> NADP [inside] + CoA [inside] + CO2 [inside] + Higher fatty acid [outside] | EC 2.3.1.85; also called enoyl-reducing and thioester-hydrolysing); not balanced as written (MI:C:-22/H:-32/N:-7/O:-16/P:-3/R:1/S:-1|CI:5)
rxn15527 | acyl-CoA:malonyl-CoA C-acyltransferase(decarboxylating, oxoacyl- and enoyl-reducing and thioester-hydrolysing) | NADPH + Acetyl-CoA + H+ + Malonyl-CoA <=> 2 H2O + 2 NADP + 2 CoA + 2 CO2 + Higher fatty acid | EC 2.3.1.85; KEGG R05188; not balanced as written (MI:C:21/H:29/N:7/O:21/P:3/R:1|CI:-2)
rxn19693 | yeast fatty acid synthase | 2 NADPH + Acetyl-CoA + 2 H+ + Malonyl-CoA <=> 2 NADP + 2 CoA + CO2 + Long-Chain-Fatty-Acids | EC 2.3.1.85; MetaCyc FATTY-ACID-SYNTHASE-RXN; also called acyl-CoA:malonyl-CoA C-acyltransferase (decarboxylating, oxoacyl- and enoyl-reducing and thioester-hydrolysing); fatty-acid synthase; not balanced as written (MI:C:9/H:17/R:1)
rxn31322 | fatty-acid synthase | D-3-Hydroxyhexanoyl-[acp] <=> H2O + (2E)-Hexenoyl-[acp] | EC 2.3.1.85, 2.3.1.86, 4.2.1.58, 4.2.1.59; KEGG R04954; MetaCyc RXN-9520; BiGG 3HAD60, HHYHL2; also called (3R)-3-Hydroxybutanoyl-[acyl-carrier-protein] hydro-lyase; 3-hydroxyacyl-[acyl-carrier-protein] dehydratase (n-C6:0); 3-hydroxyhexanoyl-[acyl-carrier protein] dehydratase; 3hydroxyacyl-acp dehydratase (c6:0); not balanced as written (CI:1); obsolete duplicate of rxn05330
rxn31323 | fatty-acid synthase | (R)-3-Hydroxyoctanoyl-[acyl-carrier protein] <=> H2O + (2E)-Octenoyl-[acp] | EC 2.3.1.85, 2.3.1.86, 4.2.1.58, 4.2.1.59, 4.2.1.61; KEGG R04537; BiGG 3HAD80, HOCHL3; also called (3R)-3-Hydroxybutanoyl-[acyl-carrier-protein] hydro-lyase; (3R)-3-Hydroxyoctanoyl-[acyl-carrier-protein] hydro-lyase; 3-hydroxyacyl-[acyl-carrier-protein] dehydratase (n-C8:0); 3hydroxyacyl-acp dehydratase (c8:0); obsolete duplicate of rxn05334
rxn31324 | fatty-acid synthase | (R)-3-Hydroxydecanoyl-[acyl-carrier protein] <=> H2O + H+ + (2E)-Decenoyl-[acp] | EC 2.3.1.85, 2.3.1.86, 4.2.1.58, 4.2.1.60, 4.2.1.61; KEGG R04535; BiGG 3HAD100, HDEHL4; also called (3R)-3-Hydroxybutanoyl-[acyl-carrier-protein] hydro-lyase; 3-hydroxyacyl-[acyl-carrier-protein] dehydratase (n-C10:0); 3hydroxyacyl-acp dehydratase (c10:0); not balanced as written (CI:1); obsolete duplicate of rxn05333
rxn31325 | fatty-acid synthase | D-3-Hydroxydodecanoyl-[acp] <=> H2O + (2E)-Dodecenoyl-[acp] | EC 2.3.1.85, 2.3.1.86, 4.2.1.58, 4.2.1.59, 4.2.1.60, 4.2.1.61; KEGG R04965; MetaCyc RXN-9533; BiGG 3HAD120, HDDHL5; also called (3R)-3-Hydroxybutanoyl-[acyl-carrier-protein] hydro-lyase; 3-hydroxyacyl-[acyl-carrier-protein] dehydratase (n-C12:0); 3-hydroxydodecanoyl-[acyl-carrier protein] dehydratase; 3hydroxyacyl-acp dehydratase (c12:0); obsolete duplicate of rxn05331
rxn31326 | fatty-acid synthase | HMA <=> H2O + (2E)-Tetradecenoyl-[acp] | EC 2.3.1.85, 2.3.1.86, 4.2.1.59, 4.2.1.61; KEGG R04568; MetaCyc RXN-9537; BiGG 3HAD140; also called (3R)-3-Hydroxypalmitoyl-[acyl-carrier-protein] hydro-lyase; (3R)-hydroxymyristoyl-ACP dehydratase; 3-hydroxyacyl-[acyl-carrier-protein] dehydratase (n-C14:0); 3-hydroxymyristoyl-[acyl-carrier protein] dehydratase; not balanced as written (CI:-1); obsolete duplicate of rxn05335
rxn31327 | fatty-acid synthase | 2 H+ + R-3-hydroxypalmitoyl-acyl-carrierprotein- <=> H2O + (2E)-Hexadecenoyl-[acp] | EC 2.3.1.85, 2.3.1.86, 4.2.1.61; KEGG R04544; BiGG 3HAD160; also called (3R)-3-Hydroxypalmitoyl-[acyl-carrier-protein] hydro-lyase; 3-hydroxyacyl-[acyl-carrier-protein] dehydratase (n-C16:0); 3hydroxyacyl-acp dehydratase (c16:0); not balanced as written (CI:-2); obsolete duplicate of rxn05332
rxn31328 | Oleoyl-[acyl-carrier-protein] hydrolase | H2O + hexadecanoyl-acp <=> Palmitate + ACP | EC 2.3.1.85, 3.1.2.14; KEGG R01706; BiGG FAS1_7_f; Rhea 41932, 41933, 41934, 41935; also called Acyl-[acyl-carrier-protein] hydrolase; Oleoyl-[acyl-carrier protein] hydrolase; acyl-acp hydrolase (c16:0); hexadecanoyl-[acyl-carrier protein] hydrolase; not balanced as written (CI:-1); obsolete duplicate of rxn06033
rxn38100 | FATTY-ACID-SYNTHASE-RXN.n | 2 NADPH + Acetyl-CoA + 2 H+ + Malonyl-CoA <=> 2 NADP + 2 CoA + CO2 + Long-Chain-Fatty-Acids | EC 2.3.1.85; MetaCyc FATTY-ACID-SYNTHASE-RXN; also called acyl-CoA:malonyl-CoA C-acyltransferase (decarboxylating, oxoacyl- and enoyl-reducing and thioester-hydrolysing); fatty-acid synthase; yeast fatty acid synthase; not balanced as written (MI:C:9/H:17/R:1); obsolete duplicate of rxn19693
rxn06878 | Acyl-CoA:malonyl-CoA C-acyltransferase(decarboxylating, oxoacyl- and | NADH [inside] + NADPH [inside] + Acetyl-CoA [outside] + H+ [inside] + Malonyl-CoA [inside] <=> NAD [inside] + NADP [inside] + CoA [outside] + CO2 [inside] + Long-chain acyl-CoA [outside] | EC 2.3.1.86; also called enoyl-reducing); not balanced as written (MI:C:-1/H:-2/O:-1|CI:2)
rxn15530 | acyl-CoA:malonyl-CoA C-acyltransferase(decarboxylating, oxoacyl- and enoyl-reducing) | NADH + NADPH + Acetyl-CoA + H+ + Malonyl-CoA <=> H2O + NAD + NADP + CoA + CO2 + Long-chain acyl-CoA | EC 2.3.1.86; KEGG R05190; not balanced as written (MI:C:-1|CI:2)
rxn19694 | fatty-acyl-CoA synthase | 2 NADH + 2 NADPH + Acetyl-CoA + 4 H+ + Malonyl-CoA <=> 2 NAD + 2 NADP + CoA + CO2 + Fatty-Acyl-CoA | EC 2.3.1.86; MetaCyc FATTY-ACYL-COA-SYNTHASE-RXN; also called acyl-CoA:malonyl-CoA C-acyltransferase (decarboxylating, oxoacyl- and enoyl- reducing); yeast fatty acid synthase; not balanced as written (MI:C:-3/H:-12/O:-1/R:1|CI:1)
rxn26646 | C52-alpha-meroacyl-[acp] synthetase | ATP + a C52-alpha-meroacyl-[acp] <=> ADP + Phosphate + ACP + CPD1G-124 | EC 2.3.1.86; MetaCyc RXN1G-3993; not balanced as written (MI:C:7/H:10/N:4/O:7/P:1/R:-1|CI:-4)
rxn26649 | cis-methoxy-C59-meroacyl-[acp] synthetase | ATP + a cis-methoxy-C59-meroacyl-[acp] <=> ADP + Phosphate + ACP + CPD1G-204 | EC 2.3.1.86; MetaCyc RXN1G-4140; not balanced as written (MI:C:7/H:10/N:4/O:7/P:1/R:-1|CI:-4)
rxn26650 | trans-methoxy-C60-meroacyl-[acp] synthetase | ATP + a trans-methoxy-C60-meroacyl-[acp] <=> ADP + Phosphate + ACP + CPD1G-252 | EC 2.3.1.86; MetaCyc RXN1G-4141; not balanced as written (MI:C:7/H:10/N:4/O:7/P:1/R:-1|CI:-4)
rxn26651 | cis-keto-C60-meroacyl-[acp] synthetase | ATP + a cis-keto-C60-meroacyl-[acp] <=> ADP + Phosphate + ACP + CPD1G-360 | EC 2.3.1.86; MetaCyc RXN1G-4142; not balanced as written (MI:C:7/H:10/N:4/O:7/P:1/R:-1|CI:-4)
rxn26652 | trans-keto-C61-meroacyl-[acp] synthetase | ATP + a trans-keto-C61-meroacyl-[acp] <=> ADP + Phosphate + ACP + CPD1G-408 | EC 2.3.1.86; MetaCyc RXN1G-4143; not balanced as written (MI:C:7/H:10/N:4/O:7/P:1/R:-1|CI:-4)
rxn02084 | Acetyl-CoA:aralkylamine N-acetyltransferase | Acetyl-CoA + Serotonin <=> CoA + H+ + N-Acetylserotonin | EC 2.3.1.87; dG'0 -5.2 +/- 0.5 kcal/mol (eQuilibrator); KEGG R02911; MetaCyc RXN3DJ-35528; Rhea 25217, 25218, 25219, 25220; also called Serotonin acetyltransferase
rxn06476 | acetyl-CoA:2-arylethylamine N-acetyltransferase | Acetyl-CoA + 2-Arylethylamine <=> CoA + H+ + N-Acetyl-2-arylethylamine | EC 2.3.1.87; KEGG R03760; Rhea 20497, 20498, 20499, 20500
rxn19179 | serotonin N-acetyltransferase | Acetyl-CoA + 2-Arylethylamines <=> CoA + H+ + N-Acetyl-2-Arylethylamines | EC 2.3.1.87; MetaCyc ARALKYLAMINE-N-ACETYLTRANSFERASE-RXN; also called AANAT; acetyl-CoA:2-arylethylamine N-acetyltransferase; aralkylamine N-acetyltransferase; arylalkylamine N-acetyltransferase
rxn44558 | unnamed reaction | Acetyl-CoA + 2-Arylethylamines <=> CoA + H+ | EC 2.3.1.87; MetaCyc ARALKYLAMINE-N-ACETYLTRANSFERASE-RXN; not balanced as written (MI:C:-4/H:-8/N:-1/O:-1/R:-1)
rxn05792 | Acetyl-CoA:peptide Nalpha-acetyltransferase | Acetyl-CoA + Peptide <=> CoA + H+ + Nalpha-Acetylpeptide | EC 2.3.1.88; KEGG R00234; BiGG NAT1, NAT2, PEPAT; also called N-terminal acetyltransferase A complex subunit NAT1; Peptide alpha-N-acetyltransferase
rxn20510 | protein N-terminal acetyltransferase | Acetyl-CoA + Peptides <=> CoA + N-ACETYLPEPTIDE | EC 2.3.1.88; MetaCyc PEPTIDE-ALPHA-N-ACETYLTRANSFERASE-RXN; also called NAT; Nalpha-acetyltransferase; acetyl-CoA:peptide Nalpha-acetyltransferase; acetyl-CoA:peptide alpha-N-acetyltransferase; not balanced as written (CPDFORMERROR)
rxn03030 | Acetyl-CoA:L-2,3,4,5-tetrahydrodipicolinate N2-acetyltransferase | H2O + Acetyl-CoA + tetrahydrodipicolinate <=> CoA + L-2-Acetamido-6-oxopimelate | EC 2.3.1.89; KEGG R04364; MetaCyc 2.3.1.89-RXN; BiGG APATi; Rhea 13085, 13086, 13087, 13088; also called Tetrahydrodipicolinate acetyltransferase; acetyl-CoA:(S)-2,3,4,5-tetrahydropyridine-2,6-dicarboxylate 2-N-acetyltransferase; acetyl-CoA:(S)-2,3,4,5-tetrahydropyridine-2,6-dicarboxylate N2-acetyltransferase; tetrahydrodipicolinate N-acetyltransferase
rxn00039 | 1-O-galloyl-beta-D-glucose:1-O-galloyl-beta-D-glucose O-galloyltransferase | 2 beta-Glucogallin <=> D-Glucose + 1-O,6-O-Digalloyl-beta-D-glucose | EC 2.3.1.90; dG'0 -1.7 +/- 0.4 kcal/mol (eQuilibrator); KEGG R00049; MetaCyc 2.3.1.90-RXN; Rhea 11416, 11417, 11418, 11419; also called 1-O-Galloyl-beta-D-glucose:1-O-galloyl-beta-D-glucose; O-galloyltransferase
rxn15012 | 1-O-galloyl-beta-D-glucose:1-O-galloyl-beta-D-glucose O-galloyltransferase | 2 beta-Glucogallin <=> beta-D-Glucose + 1-O,6-O-Digalloyl-beta-D-glucose | EC 2.3.1.90; dG'0 -1.5 +/- 0.2 kcal/mol (eQuilibrator); KEGG R00049; MetaCyc 2.3.1.90-RXN; also called beta-glucogallin O-galloyltransferase
rxn15013 | 1-O-galloyl-beta-D-glucose:1-O-galloyl-beta-D-glucose O-galloyltransferase | 2 beta-Glucogallin <=> 1-O,6-O-Digalloyl-beta-D-glucose + alpha-D-Glucose | EC 2.3.1.90; dG'0 -1.5 +/- 0.2 kcal/mol (eQuilibrator); KEGG R00049
rxn02207 | 1-O-(4-Hydroxy-3,5-dimethoxycinnamoyl)-beta-D-glucose:choline 1-O-(4-Hydroxy-3,5-dimethoxycinnamoyl)transferase | D-Glucose + Sinapine <=> Choline + 1-O-Sinapoyl-beta-D-glucose | EC 2.3.1.91; dG'0 2.7 +/- 0.5 kcal/mol (eQuilibrator); KEGG R03075; Rhea 12024, 12025, 12026, 12027; also called 1-O-(4-Hydroxy-3,5-dimethoxycinnamoyl)-beta-D-glucose:choline; 1-O-(4-Hydroxy-3,5-dimethoxycinnamoyl)transferase
rxn15389 | 1-O-(4-Hydroxy-3,5-dimethoxycinnamoyl)-beta-D-glucose:choline 1-O-(4-Hydroxy-3,5-dimethoxycinnamoyl)transferase | beta-D-Glucose + Sinapine <=> Choline + 1-O-Sinapoyl-beta-D-glucose | EC 2.3.1.91; dG'0 2.5 +/- 0.6 kcal/mol (eQuilibrator); KEGG R03075; MetaCyc 2.3.1.91-RXN; also called Sinapoylglucose--choline O-sinapoyltransferase; sinapine synthase; sinapoylglucose-choline O-sinapoyltransferase
rxn15390 | 1-O-(4-Hydroxy-3,5-dimethoxycinnamoyl)-beta-D-glucose:choline 1-O-(4-Hydroxy-3,5-dimethoxycinnamoyl)transferase | Sinapine + alpha-D-Glucose <=> Choline + 1-O-Sinapoyl-beta-D-glucose | EC 2.3.1.91; dG'0 2.5 +/- 0.6 kcal/mol (eQuilibrator); KEGG R03075
rxn32668 | Sinapoylglucose--choline O-sinapoyltransferase | Choline + 1-O-Sinapoyl-beta-D-glucose <=> beta-D-Glucose + Sinapine | EC 2.3.1.91; dG'0 -2.5 +/- 0.6 kcal/mol (eQuilibrator); KEGG R03075; MetaCyc 2.3.1.91-RXN; also called 1-O-(4-Hydroxy-3,5-dimethoxycinnamoyl)-beta-D-glucose:choline 1-O-(4-Hydroxy-3,5-dimethoxycinnamoyl)transferase; 1-O-(4-hydroxy-3,5-dimethoxycinnamoyl)-beta-D-glucose:choline 1-O-(4-hydroxy-3,5-dimethoxycinnamoyl)transferase; sinapine synthase; sinapoylglucose-choline O-sinapoyltransferase; obsolete duplicate of rxn15389
rxn43907 | unnamed reaction | D-Glucose => Choline + 1-O-Sinapoyl-beta-D-glucose | EC 2.3.1.91; MetaCyc 2.3.1.91-RXN; not balanced as written (MI:C:-16/H:-24/N:-1/O:-5|CI:-1)
rxn02382 | 1-O-Sinapoyl-beta-D-glucose:(S)-malate O-sinapoyltransferase | L-Malate + 1-O-Sinapoyl-beta-D-glucose <=> D-Glucose + Sinapoyl malate | EC 2.3.1.92; KEGG R03323; MetaCyc 2.3.1.92-RXN; Rhea 12625, 12626, 12627, 12628
rxn15399 | 1-O-Sinapoyl-beta-D-glucose:(S)-malate O-sinapoyltransferase | L-Malate + 1-O-Sinapoyl-beta-D-glucose <=> beta-D-Glucose + Sinapoyl malate | EC 2.3.1.92; KEGG R03323; MetaCyc 2.3.1.92-RXN; also called 1-sinapoylglucose-L-malate sinapoyltransferase; sinapoylglucose-malate O-sinapoyltransferase; sinapoylglucose:malate sinapoyltransferase
rxn15400 | 1-O-Sinapoyl-beta-D-glucose:(S)-malate O-sinapoyltransferase | L-Malate + 1-O-Sinapoyl-beta-D-glucose <=> Sinapoyl malate + alpha-D-Glucose | EC 2.3.1.92; KEGG R03323
rxn17487 | sinapoylglucose-malate O-sinapoyltransferase | L-Malate + 1-O-Sinapoyl-beta-D-glucose <=> beta-D-Glucose + Sinapoyl malate | EC 2.3.1.92; KEGG R03323; MetaCyc 2.3.1.92-RXN; also called 1-O-Sinapoyl-beta-D-glucose:(S)-malate O-sinapoyltransferase; 1-O-sinapoyl-beta-D-glucose:(S)-malate O-sinapoyltransferase; 1-sinapoylglucose-L-malate sinapoyltransferase; sinapoylglucose:malate sinapoyltransferase; obsolete duplicate of rxn15399
rxn02935 | (E)-2-Methylcrotonoyl-CoA :13-hydroxylupinine O-2-methylcrotonoyltransferase | 13-Hydroxylupinine + Tiglyl-CoA <=> CoA + (+)-13alpha-Tigloyloxylupanine | EC 2.3.1.93; dG'0 0.2 +/- 0.6 kcal/mol (eQuilibrator); KEGG R04205; also called (E)-2-Methylcrotonoyl-CoA :13-hydroxylupinine; (E)-2-methylcrotonoyl-CoA:13-hydroxylupinine O-2-methylcrotonoyltransferase; 13-hydroxylupanine acyltransferase; 13-hydroxylupinine O-tigloyltransferase
rxn25076 | 13-hydroxylupanine O-tigloyltransferase | 13-Hydroxylupinine + Tiglyl-CoA <=> CoA + 13-[(E)-2-methylcrotonoyl]oxylupanine | EC 2.3.1.93; dG'0 0.2 +/- 0.6 kcal/mol (eQuilibrator); MetaCyc RXN-8694; also called (E)-2-methylcrotonoyl-CoA:13-hydroxylupanine O-2-methylcrotonoyltransferase; 13-hydroxylupanine acyltransferase; tigloyl-CoA:13-hydroxylupanine O-tigloyltransferase
rxn00667 | Malonyl-CoA:propionyl-CoA malonyltransfersase (cyclizing) | Propionyl-CoA + 6 Methylmalonyl-CoA <=> 7 CoA + 6 CO2 + 6-Deoxyerythronolide B | EC 2.3.1.94; not balanced as written (MI:H:16/O:-1|CI:6)
rxn14196 | propanoyl-CoA:(2S)-methylmalonyl-CoA malonyltransferase (cyclizing) | 6 NADPH + 12 H+ + Propionyl-CoA + 6 Methylmalonyl-CoA => H2O + 6 NADP + 7 CoA + 6 CO2 + 6-Deoxyerythronolide B | EC 2.3.1.94; KEGG R00918, R08649; MetaCyc ERYTHRONOLIDE-SYNTHASE-RXN; also called 6-deoxyerythronolide B synthase; 6-deoxyerythronolide-B synthase; DEBS; deoxyerythronolide B synthase
rxn14350 | propanoyl-CoA:(2S)-methylmalonyl-CoA malonyltransferase (cyclizing) | 6 NADPH + 12 H+ + Propionyl-CoA + 6 D-methylmalonyl-CoA => H2O + 6 NADP + 7 CoA + 6 CO2 + 6-Deoxyerythronolide B | EC 2.3.1.94; KEGG R00918; MetaCyc ERYTHRONOLIDE-SYNTHASE-RXN; Rhea 23068, 23069, 23070, 23071